MLL-ENL
Type: fusion protein
Organism: Homo sapiens
Identifier: SIGNOR-FP7

Curated causal relations that act on it:
1. MEN1 (Menin) up-regulates the activity of MLL-ENL (fusion protein) by binding.
  Evidence (PMID 16239140; Mus musculus, myeloid progenitor cell): We demonstrate here that oncogenic MLL fusion proteins retain an ability to stably associate with menin through a high-affinity, amino-terminal, conserved binding motif and that this interaction is required for the initiation of MLL-mediated leukemogenesis.These results demonstrate that a human oncoprotein is critically dependent on direct physical interaction with a tumor suppressor protein for its oncogenic activity[...].